Organism: Rhodopseudomonas palustris CGA009
Source: RegPrecise 3
Regulator type: RNA regulatory element
Size: 1 genes in 1 operons
Method: comparative genomics reconstruction; positions are relative to the first gene's start codon

Regulated operons:
- trpEG. Element: ACGTCGTTGGTGGCG... at -138 (score 19.4). Genes: trpEG (RPA4498): Anthranilate synthase, aminase component (EC 4.1.3.27) / Anthranilate synthase, amidotransferase component (EC 4.1.3.27) @ Para-aminobenzoate synthase, amidotransferase component (EC 2.6.1.85) # TrpAa/TrpAb@PabAb.

Regulon: Trp_leader regulon
Biological process: Tryptophan biosynthesis
Regulator family: RF00513
Regulog: Trp_leader - Rhizobiales
